Fructose and Mannose metabolism (SABIO-RK pathway)
Class: Carbohydrate Metabolism

1. ATP + L-Fucose <-> ADP + L-Fucose 1-phosphate
2. L-Fucose <-> L-Fuculose
   L-arabinose isomerase (EC 5.3.1.4): Geobacillus stearothermophilus araA (Q9S467)
   cofactors: Mn2+
3. NAD+ + L-Fucose <-> NADH + H+ + L-Fucono-1,5-lactone
   D-threo-aldose 1-dehydrogenase (EC 1.1.1.122): Sus scrofa
4. NAD+ + GDP-6-deoxy-D-talose <-> NADH + H+ + GDP-4-dehydro-D-rhamnose
5. NADP+ + GDP-6-deoxy-D-talose <-> H+ + NADPH + GDP-4-dehydro-D-rhamnose
6. H+ + NADPH + Glucose <-> NADP+ + Sorbitol
   alcohol dehydrogenase (NADP+) (EC 1.1.1.2): Homo sapiens AKR1A1 (P14550)
   With NAD(+) or NADP(+) as acceptor (EC 1.1.1): Arabidopsis thaliana AKR4C9 (Q0PGJ6)
   aldehyde reductase (EC 1.1.1.21): Homo sapiens
7. Protein N-phosphohistidine + D-Mannitol <-> D-Mannitol 1-phosphate + Protein histidine
   protein-Npi-phosphohistidine---D-mannitol phosphotransferase (EC 2.7.1.197): Escherichia coli mtlA (P00550)
   activators (+): Phosphoenolpyruvate
8. Protein N-phosphohistidine + Sorbitol <-> Protein histidine + D-Sorbitol 6-phosphate
9. Protein N-phosphohistidine + L-Sorbose <-> Protein histidine + Sorbose 1-phosphate
   protein-Npi-phosphohistidine---L-sorbose phosphotransferase (EC 2.7.1.206): Klebsiella pneumoniae sorB (P37081)
10. Protein N-phosphohistidine + D-Mannose <-> D-Mannose 6-phosphate + Protein histidine
   protein-Npi-phosphohistidine---D-mannose phosphotransferase (EC 2.7.1.191): Salmonella typhimurium; Streptococcus pyogenes Q48WG5
11. Protein N-phosphohistidine + D-Fructose <-> D-Fructose 1-phosphate + Protein histidine
   protein-Npi-phosphohistidine---D-fructose phosphotransferase (EC 2.7.1.202): Escherichia coli fruB (P17127), fruA (P20966); Salmonella typhimurium
12. Protein N-phosphohistidine + D-Sorbitol <-> Protein histidine + D-Sorbitol 6-phosphate
13. ATP + D-Tagatose 6-phosphate <-> ADP + D-Tagatose 2,6-bisphosphate
   6-phosphofructo-2-kinase (EC 2.7.1.105): Rattus norvegicus Pfkfb1 (P07953)
14. ATP + D-Psicose 6-phosphate <-> ADP + D-Psicose 2,6-bisphosphate
   6-phosphofructo-2-kinase (EC 2.7.1.105): Rattus norvegicus Pfkfb1 (P07953)
15. ATP + L-Sorbose 6-phosphate <-> ADP + L-Sorbose 2,6-bisphosphate
   6-phosphofructo-2-kinase (EC 2.7.1.105): Rattus norvegicus Pfkfb1 (P07953)
16. alpha-D-Fructofuranose <-> D-Glucose
   xylose isomerase (EC 5.3.1.5): Bacillus coagulans A0A290GAT0; Lactobacillus brevis xylA (P29443); Lactococcus lactis subsp. lactis xylA (Q9CFG7); Streptomyces sp.; Streptomyces violaceoruber xylA (P14405)
   cofactors: Co2+; Mg2+; Mn2+
17. H2O + ADP-D-mannose <-> AMP + D-Mannose 1-phosphate
18. L-Rhamnose <-> L-Rhamnulose
   L-rhamnose isomerase (EC 5.3.1.14): Escherichia coli
19. L-Rhamnose <-> L-Rhamnofuranose
20. L-Fuconate <-> H2O + 2-Dehydro-3-deoxy-L-fuconate
   L-fuconate dehydratase (EC 4.2.1.68): Xanthomonas campestris XCC4069 (Q8P3K2)
21. D-Fuconate <-> H2O + 2-Dehydro-3-deoxy-D-fuconate
22. 2 Ferricytochrome c + D-Mannitol <-> D-Fructose + 2 Ferrocytochrome c
23. ATP + D-Allose <-> ADP + D-Allose 6-phosphate
   hexokinase (EC 2.7.1.1): Rattus norvegicus Hk2 (P27881), Hk3 (P27926)
   allose kinase (EC 2.7.1.55): Escherichia coli alsK (P32718)
24. H2O + Mannitol 1-phosphate <-> Phosphate + Mannitol
   sugar-phosphatase (EC 3.1.3.23): Lactococcus lactis subsp. lactis
   activators (+): H15A HPr; H15E HPr; H15ES46D HPr; HPr S46A; HPr S46D; HPr(Ser-P); Phosphocarrier protein HPr; S46A HPr; S46D HPr; S46T HPr; S46Y HPr
25. NADP+ + GDP-D-rhamnose <-> H+ + NADPH + GDP-4-dehydro-D-rhamnose
26. NAD+ + GDP-D-rhamnose <-> NADH + H+ + GDP-4-dehydro-D-rhamnose
27. H2O + ADPmannose <-> AMP + D-Mannose 1-phosphate
28. GDP-D-mannose + 3-Phospho-D-glycerate <-> GDP + 2-(alpha-D-Mannosyl)-3-phosphoglycerate
29. Glycerate 3-phosphate + GDPmannose <-> GDP + 2-(alpha-D-Mannosyl)-3-phosphoglycerate
   mannosyl-3-phosphoglycerate synthase (EC 2.4.1.217): Pyrococcus horikoshii mngA (O58689)
   cofactors: Mg2+
30. GTP + L-Fucose 1-phosphate <-> Diphosphate + GDP-L-fucose
   fucose-1-phosphate guanylyltransferase (EC 2.7.7.30): Sus scrofa FPGT (B9TRW8)
31. ATP + L-Fuculose <-> ADP + L-Fuculose 1-phosphate
32. NAD+ + Sorbitol <-> NADH + H+ + D-Fructose
   L-iditol 2-dehydrogenase (EC 1.1.1.14): Oryctolagus cuniculus; Ovis aries SORD (P07846)
   inhibitors (-): 1,4-Butanedithiol; 1,4-Dithiothreitol; 1-Thiosorbitol; 2-Ethylbenzenethiol; 2-Mercaptopyridine; 2-Thioimidazole; 2-Thiopyrimidine; 3-Mercaptopropionate; 5-Mercaptomethyluracil; 6-Mercaptoguanosine; Adenosine; Benzylthiol; Coenzyme A; DL-2-Bromo-3-(5-imidazolyl)propionic acid; Dithioerythritol; Ethanethiol; Methimazole; Propane-1-thiol; Propane-2-thiol; Purine; Pyrithione; Sodium benzenethiolate; Thioacetamide; Thioglycolate; Thioinosine
33. NADP+ + Sorbitol <-> H+ + NADPH + L-Sorbose
34. FAD + Sorbitol <-> L-Sorbose + FADH2
35. NADP+ + Sorbitol <-> H+ + NADPH + alpha-D-Glucose
36. NAD+ + D-Mannitol 1-phosphate <-> beta-D-Fructose 6-phosphate + NADH + H+
37. H2O + D-Mannitol 1-phosphate <-> Phosphate + D-Mannitol
   mannitol-1-phosphatase (EC 3.1.3.22): Streptococcus bovis
   activators (+): HPr S46D
38. NADP+ + D-Sorbitol 6-phosphate <-> H+ + NADPH + Sorbose 1-phosphate
39. NAD+ + D-Sorbitol 6-phosphate <-> beta-D-Fructose 6-phosphate + NADH + H+
40. D-Mannose 6-phosphate <-> beta-D-Fructose 6-phosphate
41. D-Mannose 6-phosphate <-> D-Mannose 1-phosphate
   phosphoglucomutase (EC 5.4.2.2): Zea mays
   phosphomannomutase (EC 5.4.2.8): Oryctolagus cuniculus; Pseudomonas aeruginosa; Zea mays
   activators (+): Glucose 1,6-bisphosphate; Mg2+
42. D-Mannose 6-phosphate <-> D-Fructose 6-phosphate
   mannose-6-phosphate isomerase (EC 5.3.1.8): Aeropyrum pernix pgi/pmi (Q9YE01); Arabidopsis thaliana PMI2 (Q9FZH5), PMI1 (Q9M884); Lactobacillus casei A0A0S1NLA2; Pseudomonas aeruginosa algA (P07874); Pyrobaculum aerophilum pgi/pmi (Q8ZWV0); Rattus norvegicus Mpi (Q68FX1); Saccharomyces cerevisiae PMI40 (P29952); Thermoplasma acidophilum Ta1419 (Q9HIC2)
   glucose-6-phosphate isomerase (EC 5.3.1.9): Oryctolagus cuniculus GPI (Q9N1E2)
   inhibitors (-): 5-Phospho-D-arabinonohydroxamic acid; Cd2+; L-Ascorbate; Zn2+
   cofactors: Co2+
43. ATP + D-Fructose 1-phosphate <-> ADP + D-Fructose 1,6-bisphosphate
   6-phosphofructokinase (EC 2.7.1.11): Escherichia coli; Saccharomyces pastorianus
   1-phosphofructokinase (EC 2.7.1.56): Clostridium difficile; Clostridium pasteurianum; Haloarcula vallismortis; Pseudomonas doudoroffii
   cofactors: Mg2+
44. ATP + D-Fructose 1-phosphate <-> beta-D-Fructose 1,6-bisphosphate + ADP
45. D-Fructose 1-phosphate <-> Glycerone phosphate + D-Glyceraldehyde
   fructose-bisphosphate aldolase (EC 4.1.2.13): Ceratitis capitata; Drosophila melanogaster; Escherichia coli; Helix pomatia; Homo sapiens ALDOA (P04075), ALDOB (P05062), ALDOC (P09972); Lampetra japonica P53445, P53446; Micrococcus aerogenes; Oryctolagus cuniculus ALDOA (P00883), ALDOB (P79226); Pisum sativum P46256, P46257, Q01516, Q01517; Pyrococcus furiosus fba (P58314); Rattus norvegicus Aldob (P00884), Aldoa (P05065), Aldoc (P09117); Ricinus communis; Spinacia oleracea P16096, P29356; Staphylococcus aureus; Thermococcus kodakaraensis fba (Q8J308); Thermoproteus tenax fba (P58315); Triticum aestivum ald (Q8VWM9); Trypanosoma brucei Tb10.70.1370 (Q38B42); Zea mays P08440
   activators (+): Citrate
   inhibitors (-): ATP
46. H+ + NADPH + D-Glucose <-> NADP+ + D-Sorbitol
   aldehyde reductase (EC 1.1.1.21): Bos taurus AKR1B1 (P16116); Candida intermedia; Cryptococcus flavus; Homo sapiens AKR1B10 (O60218), AKR1B1 (P15121); Oryctolagus cuniculus AKR1B1 (P15122); Sus scrofa AKR1B1 (P80276)
   glycerol dehydrogenase (NADP+) (EC 1.1.1.72): Trichoderma reesei gld1 (Q0GYU5)
   glucuronate reductase (EC 1.1.1.19): Homo sapiens
   With NAD(+) or NADP(+) as acceptor (EC 1.1.1): Trichoderma reesei xyl1 (Q876L8)
   L-xylulose reductase (EC 1.1.1.10): Trichoderma reesei lxr3 (G0RH19)
   cofactors: Ammonium sulfate
47. GTP + D-Mannose 1-phosphate <-> Diphosphate + GDP-D-mannose
   mannose-1-phosphate guanylyltransferase (EC 2.7.7.13): Bos taurus GMPPB (Q2YDJ9); Pseudomonas aeruginosa algA (P07874); Sus scrofa GMPPB (P0C5I2)
   cofactors: Mg2+
48. GDP + D-Mannose 1-phosphate <-> Phosphate + GDPmannose
49. GTP + D-Mannose 1-phosphate <-> Diphosphate + GDPmannose
   mannose-1-phosphate guanylyltransferase (EC 2.7.7.13): Pseudomonas aeruginosa algA (P07874); Sus scrofa GMPPB (P0C5I2)
   inhibitors (-): D-Glucose 1-phosphate; GDP; GDPglucose; GMP
50. GDP + D-Mannose 1-phosphate <-> Phosphate + GDP-D-mannose
   GDP-L-galactose phosphorylase (EC 2.7.7.69): Arabidopsis thaliana VTC2 (Q8RWE8), VTC5 (Q9FLP9)
51. ATP + L-Rhamnulose <-> ADP + L-Rhamnulose 1-phosphate
   rhamnulokinase (EC 2.7.1.5): Escherichia coli
   activators (+): Mg2+
52. NAD+ + L-Rhamnofuranose <-> NADH + H+ + L-Rhamnono-1,4-lactone
53. 2-Dehydro-3-deoxy-D-fuconate <-> Pyruvate + D-Lactaldehyde
54. ATP + D-Fructose <-> ADP + D-Fructose 1-phosphate
   ketohexokinase (EC 2.7.1.3): Bos taurus KHK (Q0II75); Homo sapiens KHK (P50053); Rattus norvegicus Khk (Q02974)
   6-phosphofructokinase (EC 2.7.1.11): Aeropyrum pernix APE_0012 (Q9YG89)
   activators (+): K+; Phosphocreatine
   inhibitors (-): D-Tagatose; GDP
   cofactors: K+; Mg2+
55. ATP + D-Fructose <-> beta-D-Fructose 6-phosphate + ADP
56. NADP+ + Mannitol <-> H+ + NADPH + D-Fructose
   D-arabinitol dehydrogenase (NADP+) (EC 1.1.1.287): Uromyces fabae ARD1 (Q4R0J7)
   aldehyde reductase (EC 1.1.1.21): Bos taurus
57. H2O + 2-(alpha-D-Mannosyl)-3-phosphoglycerate <-> Phosphate + 2(alpha-D-Mannosyl)-D-glycerate
   mannosyl-3-phosphoglycerate phosphatase (EC 3.1.3.70): Pyrococcus horikoshii mngB (O58690)
   cofactors: Mg2+
58. NADP+ + GDP-L-fucose <-> H+ + NADPH + GDP-4-dehydro-D-rhamnose
   GDP-L-fucose synthase (EC 1.1.1.271): Escherichia coli
59. NAD+ + GDP-L-fucose <-> NADH + H+ + GDP-4-dehydro-D-rhamnose
   GDP-L-fucose synthase (EC 1.1.1.271): Escherichia coli; Sus scrofa
60. L-Fuculose 1-phosphate <-> Glycerone phosphate + L-Lactaldehyde
   L-fuculose-phosphate aldolase (EC 4.1.2.17): Escherichia coli fucA (P0AB87)
61. alpha-D-Glucose <-> D-Fructose
   xylose isomerase (EC 5.3.1.5): Bacillus coagulans A0A290GAT0; Lactobacillus brevis xylA (P29443); Lactococcus lactis subsp. lactis xylA (Q9CFG7); Streptomyces sp.; Streptomyces violaceoruber xylA (P14405)
   cofactors: Co2+; Mg2+; Mn2+
62. beta-D-Fructose 6-phosphate + ATP <-> ADP + D-Fructose 2,6-bisphosphate
63. beta-D-Fructose 6-phosphate + ATP <-> beta-D-Fructose 1,6-bisphosphate + ADP
   6-phosphofructokinase (EC 2.7.1.11): Rattus norvegicus Pfkm (P47858); Saccharomyces cerevisiae; Trypanosoma cruzi pfk (Q4E657)
   activators (+): AMP; beta-D-Fructose 2,6-bisphosphate
   cofactors: Mg2+
64. beta-D-Fructose 6-phosphate + ATP <-> ADP + beta-D-Fructose 2,6-bisphosphate
   6-phosphofructo-2-kinase (EC 2.7.1.105): Homo sapiens PFKFB2 (O60825); Rattus norvegicus Pfkfb1 (P07953), Pfkfb4 (P25114), Pfkfb2 (Q9JJH5)
   activators (+): 12-O-Tetradecanoylphorbol 13-acetate; Insulin
   inhibitors (-): Citrate; Phosphoenolpyruvate
65. beta-D-Fructose 6-phosphate + Diphosphate <-> beta-D-Fructose 1,6-bisphosphate + Phosphate
   diphosphate---fructose-6-phosphate 1-phosphotransferase (EC 2.7.1.90): Thermoproteus tenax pfp (G4RK16)
   cofactors: Mg2+
66. NADP+ + D-Mannitol <-> H+ + NADPH + D-Fructose
   mannitol 2-dehydrogenase (NADP+) (EC 1.1.1.138): Alternaria alternata P0C0Y4
   mannitol 2-dehydrogenase (EC 1.1.1.67): Aspergillus fumigatus AFUA_4G14450 (Q4WQY4)
67. NAD+ + D-Mannitol <-> NADH + H+ + D-Fructose
   L-iditol 2-dehydrogenase (EC 1.1.1.14): Bos taurus SORD (Q58D31); Ovis aries SORD (P07846); Rattus norvegicus Sord (P27867)
   mannitol 2-dehydrogenase (EC 1.1.1.67): Aspergillus fumigatus AFUA_4G14450 (Q4WQY4)
   activators (+): NaCl
68. ATP + D-Fructose 6-phosphate <-> ADP + D-Fructose 2,6-bisphosphate
   6-phosphofructo-2-kinase (EC 2.7.1.105): Escherichia coli; Gallus gallus Q91348; Homo sapiens PFKFB1 (P16118), PFKFB3 (Q16875); Rattus norvegicus Pfkfb1 (P07953), Pfkfb4 (P25114), Pfkfb2 (Q9JJH5); Spinacia oleracea O64983
   6-phosphofructokinase (EC 2.7.1.11): Rattus norvegicus Pfkl (P30835), Pfkm (P47858), Pfkp (P47860)
   activators (+): Mg2+; Phosphate
   inhibitors (-): 2'(3')-O-(N-Methylanthraniloyl)-ATP; 2,5-Anhydro-D-mannitol 6-phosphate; 2-Phospho-D-glycerate; 2-Phosphoglycolate; ADP; AMP; Adenylyl imidodiphosphate; Citrate; D-Arabinose 5-phosphate; D-Ribose 5-phosphate; D-Ribulose 5-phosphate; Diphosphate; Glycerate 3-phosphate; Glycerol 3-phosphate; Glycerone phosphate; Phosphoenolpyruvate; Ribose 5-phosphate; Sorbitol 6-phosphate; sn-Glycerol 3-phosphate
   cofactors: Mg2+; Phosphate
69. H2O + D-Fructose 1,6-bisphosphate <-> Phosphate + D-Fructose 6-phosphate
   fructose-bisphosphatase (EC 3.1.3.11): Bacillus subtilis fbp (Q45597); Blastocladiella emersonii; Bos taurus FBP2 (Q2KJJ9), FBP1 (Q3SZB7); Escherichia coli fbp (P0A993); Homo sapiens FBP2 (O00757), FBP1 (P09467); Malus domestica; Oncorhynchus mykiss Q90Z73; Oryctolagus cuniculus FBP1 (P00637), FBP2 (Q9N0J6); Pisum sativum Q8RW99; Rattus norvegicus Fbp1 (P19112), Fbp2 (Q9Z1N1); Ricinus communis; Salmo salar; Spinacia oleracea P14766, P22418; Sus scrofa FBP1 (P00636)
   3'(2'),5'-bisphosphate nucleotidase (EC 3.1.3.7): Mycobacterium tuberculosis cysQ (P9WKJ1)
   activators (+): 1,4-Dithiothreitol; Hg2+; Mg2+; Mn2+; Phosphenolpyruvate; Phosphoenolpyruvate
   inhibitors (-): ADP; AMP; Ca2+; Cd2+; D-Fructose 2,6-bisphosphate; Fructose 2,6-bisphosphate; Trinitrophenyl-AMP; UDP; beta-D-Fructose 2,6-bisphosphate
   cofactors: Mg2+
70. D-Fructose 1,6-bisphosphate <-> D-Glyceraldehyde 3-phosphate + Glycerone phosphate
   fructose-bisphosphate aldolase (EC 4.1.2.13): Anoxybacillus gonensis fba (A1YZ23); Arabidopsis thaliana FBA6 (Q9SJQ9); Bacillus methanolicus fbaP (I3DTM2), fbaC (I3EBM6); Bacillus subtilis fbaA (P13243); Bos taurus; Bubalus bubalis; Ceratitis capitata; Chara foetida; Cyanophora paradoxa; Cyprinus carpio; Drosophila melanogaster; Edwardsiella ictaluri fba (O52402); Entamoeba histolytica EHI_098570 (C4LXD7); Escherichia coli fbaA (P0AB71), kbaY (P0AB74); Euglena gracilis alp (Q42728), alc (Q42729); Galdieria sulphuraria; Giardia lamblia fba (O97447); Halothece sp. PCC 7418 K9YER0; Helix pomatia; Homo sapiens ALDOA (P04075), ALDOB (P05062), ALDOC (P09972); Lactococcus lactis subsp. cremoris fbaA (A2RN46); Lactococcus lactis subsp. lactis; Lampetra japonica P53445, P53446; Leishmania mexicana ald (Q9U5N6); Magnaporthe grisea 70-15 MGG_00223 (G4NDL4); Methanocaldococcus jannaschii aroA' (Q57843); Micrococcus aerogenes; Mus musculus Aldoc (P05063), Aldoa (P05064); Mycobacterium tuberculosis fba (P9WQA3); Oryctolagus cuniculus ALDOA (P00883), ALDOB (P79226); Pagrus major; Pisum sativum P46256, P46257, Q01516, Q01517; Plasmodium falciparum FBPA (P14223); Pyrococcus furiosus fba (P58314); Rattus norvegicus Aldoa (P05065), Aldoc (P09117); Ricinus communis; Saccharomyces cerevisiae FBA1 (P14540); Scomber japonicus; Spermophilus lateralis; Spinacia oleracea P16096, P29356; Staphylococcus aureus; Sulfolobus solfataricus fbp (Q980K6); Sus scrofa; Synechocystis sp.; Thermococcus kodakaraensis fba (Q8J308); Thermoproteus tenax fba (P58315); Thermus aquaticus fba (Q9RHA2); Triticum aestivum ald (Q8VWM9); Trypanosoma brucei ALD (P07752), Tb10.70.1370 (Q38B42); Ustilago maydis; Vigna radiata; Zea mays P08440
   tagatose-bisphosphate aldolase (EC 4.1.2.40): Escherichia coli Q1R438; Lactococcus lactis subsp. cremoris Q02VC1
   activators (+): Citrate; Co2+; Mg2+
   inhibitors (-): 1-Hydroxy-2-naphthaldehyde 6-phosphate; 2,5-Anhydro-D-glucitol 1,6-bisphosphate; ADP; AMP; ATP; Ca2+; D-Fructose 2,6-bisphosphate; D-Tagatose 1,6-bisphosphate; Diphosphate; Erythrose-4-phosphate; Ethylenediaminetetraacetic acid; Magnesium chloride; Naphthyl 2,6-bisphosphate; Oxidized glutathione; Phosphate; Phosphoglycoloamidoxime; Phosphoglycolohydrazide; Phosphoglycolohydroxamate; Phosphoglycolosulfamate
   cofactors: Co2+; Zn2+
71. beta-D-Fructose 1,6-bisphosphate <-> D-Glyceraldehyde 3-phosphate + Glycerone phosphate
   fructose-bisphosphate aldolase (EC 4.1.2.13): Oryctolagus cuniculus ALDOA (P00883); Rattus norvegicus; Saccharomyces cerevisiae
72. beta-D-Fructose 1,6-bisphosphate + H2O <-> beta-D-Fructose 6-phosphate + Phosphate
   fructose-bisphosphatase (EC 3.1.3.11): Spinacia oleracea P14766, P22418; Synechococcus elongatus Synpcc7942_0505 (Q31QY2), fbp (Q59943)
   inhibitors (-): AMP; Fructose 2,6-bisphosphate
   cofactors: Mg2+
73. ATP + D-Glyceraldehyde <-> D-Glyceraldehyde 3-phosphate + ADP
74. FAD + D-Sorbitol <-> L-Sorbose + FADH2
75. NADP+ + D-Sorbitol <-> H+ + NADPH + alpha-D-Glucose
   alcohol dehydrogenase (NADP+) (EC 1.1.1.2): Mus musculus
76. NAD+ + D-Sorbitol <-> NADH + H+ + D-Fructose
   L-arabinitol 4-dehydrogenase (EC 1.1.1.12): Trichoderma reesei lad1 (Q96V44)
   L-iditol 2-dehydrogenase (EC 1.1.1.14): Bos taurus SORD (Q58D31); Homo sapiens SORD (Q00796); Ovis aries SORD (P07846); Rattus norvegicus Sord (P27867)
   D-xylulose reductase (EC 1.1.1.9): Candida sp. (strain HA167)
   activators (+): NaCl
   inhibitors (-): 1,10-Phenanthroline; 2-Hydroxymethyl-4-(4-(N,N-dimethylaminosulfonyl)-1-piperazino)pyrimidine; Fructose 6-phosphate; Glucose 6-phosphate; KCN; L-Cysteine; Quercetin; Sorbitol 6-phosphate
77. GDP-D-mannose + Mannan <-> GDP + n Mannan
78. 2 NAD+ + H2O + GDP-D-mannose <-> 2 NADH + 2 H+ + GDP-D-mannuronate
79. H2O + GDP-D-mannose <-> GMP + D-Mannose 1-phosphate
80. GDP-D-mannose + 1,4-beta-D-Mannan <-> GDP + 1,4-beta-D-Mannan
81. GDP-D-mannose <-> H2O + n+1 GDP-4-dehydro-D-rhamnose
82. GDPmannose + n Mannan <-> GDP + n+1 Mannan
83. H2O + GDPmannose <-> GMP + D-Mannose 1-phosphate
84. GDPmannose + 1,4-beta-D-Mannan <-> GDP + 1,4-beta-D-Mannan
85. 2 NAD+ + H2O + GDPmannose <-> 2 NADH + 2 H+ + GDP-D-mannuronate
86. GDPmannose <-> H2O + GDP-4-dehydro-D-rhamnose
   GDP-mannose 4,6-dehydratase (EC 4.2.1.47): Escherichia coli gmd (P0AC88)
87. L-Rhamnulose 1-phosphate <-> Glycerone phosphate + L-Lactaldehyde
   rhamnulose-1-phosphate aldolase (EC 4.1.2.19): Escherichia coli rhaD (P32169)
88. H2O + L-Rhamnono-1,4-lactone <-> L-Rhamnonate
89. H2O + D-Fructose 2,6-bisphosphate <-> Phosphate + beta-D-Fructose 2-phosphate
90. H2O + D-Fructose 2,6-bisphosphate <-> beta-D-Fructose 6-phosphate + Phosphate
   fructose-2,6-bisphosphate 2-phosphatase (EC 3.1.3.46): Rattus norvegicus Pfkfb1 (P07953)
   inhibitors (-): 2,5-Anhydro-D-mannitol 6-phosphate; D-Psicose 6-phosphate; L-Sorbose 6-phosphate
91. H2O + D-Fructose 2,6-bisphosphate <-> Phosphate + D-Fructose 2-phosphate
92. H2O + beta-D-Fructose 2,6-bisphosphate <-> Phosphate + D-Fructose 6-phosphate
   fructose-2,6-bisphosphate 2-phosphatase (EC 3.1.3.46): Blastocladiella emersonii; Bos taurus PFKFB2 (P26285); Rattus norvegicus Pfkfb1 (P07953), Pfkfb4 (P25114), Pfkfb2 (Q9JJH5)
   activators (+): Acetate; Azide; Formate; Propanoate
   inhibitors (-): 6-Phosphogluconate; Oxalate
93. D-Glyceraldehyde 3-phosphate <-> Glycerone phosphate
   triose-phosphate isomerase (EC 5.3.1.1): Clostridium perfringens tpiA (Q8XKU1); Deinococcus radiodurans tpiA (Q9RUP5); Entamoeba histolytica TPI (O02611); Equus caballus; Escherichia coli tpiA (P0A858); Gallus gallus TPI1 (P00940); Gemmata obscuriglobus A0A0M3KL18; Helicobacter pylori tpiA (P56076); Homo sapiens TPI1 (P60174); Mus musculus Tpi1 (P17751); Nostoc punctiforme tpiA (B2JA20); Oryctolagus cuniculus TPI1 (P00939); Oryza sativa TPI (P48494); Plasmodium falciparum TPI (Q07412); Rattus norvegicus Tpi1 (P48500); Saccharomyces cerevisiae TPI1 (P00942); Streptomyces coelicolor tpiA (Q9Z520); Sulfolobus solfataricus tpiA (Q97VM8); Trypanosoma P04789, P52270; Trypanosoma brucei brucei P04789; Trypanosoma cruzi P52270; Ustilago maydis UMAG_03299 (A0A0D1DYK6)
   activators (+): Mg2+
   inhibitors (-): 2-Phosphoglycolate; ADP; AMP; ATP; Arsenate; Glycerate 3-phosphate; Phosphoenolpyruvate; Phosphoglycolohydroxamate; sn-Glycerol 3-phosphate
94. GDP-D-mannuronate + (Alginate)n <-> GDP + (Alginate)n
95. H2O + 1,4-beta-D-Mannan <-> D-Mannose + 1,4-beta-D-Mannan
96. L-Rhamnonate <-> H2O + 2-Dehydro-3-deoxy-L-rhamnonate
97. H2O + beta-D-Fructose 2-phosphate <-> Phosphate + D-Fructose
98. H2O + D-Fructose 2-phosphate <-> Phosphate + D-Fructose
99. (Alginate)n <-> Oligouronides
100. ATP + D-Mannose <-> ADP + D-Mannose 6-phosphate
   hexokinase (EC 2.7.1.1): Asterias amurensis; Bacteroides fragilis Q64YW5; Candida albicans HXK1 (Q59RW5); Drosophila melanogaster; Entamoeba histolytica HXK1 (Q27647); Gallus gallus; Homo sapiens HK1 (P19367), GCK (P35557); Nicotiana tabacum HXK2 (Q6Q8A5); Oryctolagus cuniculus; Saccharomyces cerevisiae HXK2 (P04807); Schizosaccharomyces pombe hxk2 (P50521), hxk1 (Q09756); Solanum chacoense; Solanum tuberosum HXK1 (O64390); Sulfolobus tokodaii ST2354 (Q96Y14); Sus scrofa; Thermoproteus tenax hxk (Q7ZAH1); Trypanosoma brucei Tb10.70.5800 (Q38C41), HK (Q95PL2); Trypanosoma cruzi
   fructokinase (EC 2.7.1.4): Lactococcus lactis subsp. lactis scrK (Q9CFI9)
   glucokinase (EC 2.7.1.2): Aeropyrum pernix glk (Q9YA47); Homo sapiens GCK (P35557); Lysinibacillus sphaericus glck (A0SZU9); Pisum sativum; Rattus norvegicus Gck (P17712); Saccharomyces cerevisiae GLK1 (P17709)
   allose kinase (EC 2.7.1.55): Escherichia coli alsK (P32718)
   N-acylmannosamine kinase (EC 2.7.1.60): Escherichia coli nanK (P45425)
   inhibitors (-): Glucose 6-phosphate
   cofactors: Magnesium chloride; Mg2+
101. D-Mannose <-> D-Fructose
   D-lyxose ketol-isomerase (EC 5.3.1.15): Cohnella laeviribosi A3E7Z6
   cofactors: Mn2+
102. 2-Dehydro-3-deoxy-L-rhamnonate <-> Pyruvate + L-Lactaldehyde
103. H2O + Levan <-> D-Fructose + Levan
104. H2O + Mannan <-> D-Mannose + Mannan